Equation: pyruvate + acetyl-CoA + H2O = (3R)-citramalate + CoA + H(+)
Left side:
- pyruvate: CHEBI:15361; formula C3H3O3, charge -1; SMILES CC(=O)C(=O)[O-]
- acetyl-CoA [acetyl-CoA(4−)]: CHEBI:57288; formula C23H34N7O17P3S, charge -4; SMILES CC(=O)SCCNC(=O)CCNC(=O)[C@H](O)C(C)(C)COP(=O)([O-])OP(=O)([O-])OC[C@H]1O[C@@H](n2cnc3c(N)ncnc32)[C@H](O)[C@@H]1OP(=O)([O-])[O-]
- H2O [water]: CHEBI:15377; formula H2O, charge 0; SMILES O
Right side:
- (3R)-citramalate [D-citramalate(2−)]: CHEBI:30934; formula C5H6O5, charge -2; SMILES C[C@@](O)(CC(=O)[O-])C(=O)[O-]
- CoA [coenzyme A(4−)]: CHEBI:57287; formula C21H32N7O16P3S, charge -4; SMILES CC(C)(COP(=O)([O-])OP(=O)([O-])OC[C@H]1O[C@@H](n2cnc3c(N)ncnc32)[C@H](O)[C@@H]1OP(=O)([O-])[O-])[C@@H](O)C(=O)NCCC(=O)NCCS
- H(+) [hydron]: CHEBI:15378; formula H, charge 1; SMILES [H+]
Reaction SMILES (left to right): CC(=O)C(=O)[O-].CC(=O)SCCNC(=O)CCNC(=O)[C@H](O)C(C)(C)COP(=O)([O-])OP(=O)([O-])OC[C@H]1O[C@@H](N2C=NC3=C2N=CN=C3N)[C@H](O)[C@@H]1OP(=O)([O-])[O-].[H]O[H]>>C[C@@](O)(CC(=O)[O-])C(=O)[O-].CC(C)(COP(=O)([O-])OP(=O)([O-])OC[C@H]1O[C@@H](N2C=NC3=C2N=CN=C3N)[C@H](O)[C@@H]1OP(=O)([O-])[O-])[C@@H](O)C(=O)NCCC(=O)NCCS.[H+]
Status: approved, chemically balanced.

Enzymes curated in Swiss-Prot (15 proteins, 15 organisms):
- Geobacter sulfurreducens (strain ATCC 51573 / DSM 12127 / PCA): cimA (Q74C76; experimental; PMID:18245290)
- Leptospira interrogans serogroup Icterohaemorrhagiae serovar Lai (strain 56601): cimA (Q8F3Q1; physiological direction left-to-right; experimental; PMID:15292141, PMID:18498255, PMID:19351325)
- Methanocaldococcus jannaschii (strain ATCC 43067 / DSM 2661 / JAL-1 / JCM 10045 / NBRC 100440) (Methanococcus jannaschii): cimA (Q58787; experimental; PMID:9864346)
- Sulfolobus acidocaldarius (strain ATCC 33909 / DSM 639 / JCM 8929 / NBRC 15157 / NCIMB 11770): cimA (Q4J6H1; physiological direction left-to-right; experimental; PMID:31330039)
- Aquifex aeolicus (strain VF5): cimA (O66682; by similarity)
- Archaeoglobus fulgidus (strain ATCC 49558 / DSM 4304 / JCM 9628 / NBRC 100126 / VC-16): cimA (O29305)
- Methanoculleus marisnigri (strain ATCC 35101 / DSM 1498 / JR1): cimA (A3CUF2; by sequence model)
- Methanopyrus kandleri (strain AV19 / DSM 6324 / JCM 9639 / NBRC 100938): cimA (Q8TYM1)
- Methanosarcina acetivorans (strain ATCC 35395 / DSM 2834 / JCM 12185 / C2A): cimA (Q8TJJ1; by sequence model)
- Methanosarcina mazei (strain ATCC BAA-159 / DSM 3647 / Goe1 / Go1 / JCM 11833 / OCM 88) (Methanosarcina frisia): cimA (P58966; by sequence model)
- Methanosphaerula palustris (strain ATCC BAA-1556 / DSM 19958 / E1-9c): cimA (B8GEI1; by sequence model)
- Methanothermobacter thermautotrophicus (strain ATCC 29096 / DSM 1053 / JCM 10044 / NBRC 100330 / Delta H) (Methanobacterium thermoautotrophicum): cimA (O26819; by sequence model)
- Streptomyces coelicolor (strain ATCC BAA-471 / A3(2) / M145): cimA (O86511; by similarity)
- Synechocystis sp. (strain ATCC 27184 / PCC 6803 / Kazusa): cimA (P74269; by similarity)
- Thermotoga maritima (strain ATCC 43589 / DSM 3109 / JCM 10099 / NBRC 100826 / MSB8): cimA (Q9WZ22; by similarity)

Literature: PMID:18245290, PMID:18498255, PMID:15292141, PMID:19351325, PMID:9864346

Enzyme classification: EC 2.3.3.21, (R)-citramalate synthase
Gene Ontology function: GO:0043714 (R)-citramalate synthase activity
Cross-references: MetaCyc RXN-7743; KEGG R07399
Rhea entry RHEA:19045.
